Piperonyl Butoxide
Fundulus heteroclitus, Comparative Toxicogenomics Database, MeSH D010882

Piperonyl Butoxide results in decreased activity of protein:
- CYP1A (PMID 15579409)

Interactions in context:
- Piperonyl Butoxide inhibits the reaction [beta-Naphthoflavone results in increased activity of CYP1A protein] (PMID 15579409)
